MNXR161422: Phospholipid: diacylglycerol acyltransferase (16:1(9Z)/14:0/16:1(9Z))

Reaction: 1,2-Diacyl-sn-glycerol(16:1(9Z)/14:0) + Phosphatidylcholine(16:1(9Z)/16:1(9Z)) = 1-16:1(9Z)-2-lysophosphatidylcholine + Triacylglycerol (16:1(9Z)/14:0/16:1(9Z))
Not balanced or not checked.
Compounds:
- 1,2-Diacyl-sn-glycerol(16:1(9Z)/14:0) (MNXM1091519; biggM:12dgr1619Z140)
- Phosphatidylcholine(16:1(9Z)/16:1(9Z)) (MNXM1093732; biggM:pc161)
- 1-16:1(9Z)-2-lysophosphatidylcholine (MNXM1091650; biggM:1agpc161)
- Triacylglycerol (16:1(9Z)/14:0/16:1(9Z)) (MNXM1094187; biggM:tag1619Z1401619Z)

The same reaction in each source database:
- BiGG PLDAGAT_HDE_MYRS_HDE_PC_3_c (Phospholipid: diacylglycerol acyltransferase (16:1(9Z)/14:0/16:1(9Z))): 1-16:1(9Z)-2-lysophosphatidylcholine + Triacylglycerol (16:1(9Z)/14:0/16:1(9Z)) = 1,2-Diacyl-sn-glycerol(16:1(9Z)/14:0) + Phosphatidylcholine(16:1(9Z)/16:1(9Z))
